Curated chemical-gene interactions, Comparative Toxicogenomics Database
Organism: Blattella germanica

Interactions in context:
- RDL gene mutant form results in decreased susceptibility to the compound (PMID 15834842)
- RDL protein mutant form results in decreased susceptibility to the compound (PMID 16156584)

Compound: Dieldrin (MeSH D004026)
